Organism: Homo sapiens
Type: enzyme
Location: Cell membrane; Multi-pass membrane protein
General function: Involved in G-protein coupled receptor protein signaling pathway
Specific function: Receptor for lysophosphatidic acid (LPA), a mediator of diverse cellular activities. May play a role in the development of ovarian cancer. Seems to be coupled to the G(i)/G(o) and G(q) families of heteromeric G proteins
Domains: 7tm_1 (PF00001)

Pathways:
Lysophosphatidic Acid LPA3 Signalling (SMP63755)

Associated metabolites:
LysoPA(0:0/16:0); LysoPA(0:0/18:0); LysoPA(0:0/18:1(9Z)); LysoPA(0:0/18:2(9Z,12Z)); LysoPA(16:0/0:0); LysoPA(18:0/0:0); LysoPA(18:1(9Z)/0:0); LysoPA(18:2(9Z,12Z)/0:0); LysoPA(O-18:0/0:0); LysoPA(P-16:0/0:0)

Gene Ontology:
Component: membrane part; intrinsic to membrane; integral to membrane; cell part
Function: lysosphingolipid and lysophosphatidic acid receptor activity; bioactive lipid receptor activity; g-protein coupled receptor activity; transmembrane receptor activity; receptor activity; signal transducer activity; molecular transducer activity
Process: cell surface receptor linked signaling pathway; g-protein coupled receptor protein signaling pathway; signaling pathway; signaling

References:
PMID 15489334, PMID 11093753, PMID 10488122, PMID 10727522

Protein: Lysophosphatidic acid receptor 3 (gene LPAR3, UniProt Q9UBY5, HMDBP07310, locus 1p22.3); also called LPA receptor 3, LPA-3, Lysophosphatidic acid receptor Edg-7